Curated chemical-gene interactions, Comparative Toxicogenomics Database (part 3 of 3)
Organism: Rattus norvegicus

- Go 6976 inhibits the reaction [GR 73632 promotes the reaction [the compound results in increased secretion of TAC1 protein]] (PMID 18809416)
- GR 73632 promotes the reaction [the compound results in increased secretion of TAC1 protein] (PMID 18809416)
- HU 211 inhibits the reaction [Colforsin promotes the reaction [the compound results in increased secretion of TAC1 protein]] (PMID 15750287)
- Iloprost promotes the reaction [the compound results in increased secretion of TAC1 protein] (PMID 16039053)
- Indomethacin inhibits the reaction [GR 73632 promotes the reaction [the compound results in increased secretion of TAC1 protein]] (PMID 18809416)
- Morphine promotes the reaction [the compound results in increased secretion of TAC1 protein] (PMID 15964684)
- N-(2-cyclohexyloxy-4-nitrophenyl)methanesulfonamide inhibits the reaction [GR 73632 promotes the reaction [the compound results in increased secretion of TAC1 protein]] (PMID 18809416)
- Phorbol 12,13-Dibutyrate promotes the reaction [the compound results in increased secretion of TAC1 protein] (PMID 14499429)
- Pregabalin inhibits the reaction [Freund's Adjuvant promotes the reaction [the compound results in increased secretion of TAC1 protein]] (PMID 14499429)
- Pregabalin inhibits the reaction [Phorbol 12,13-Dibutyrate promotes the reaction [the compound results in increased secretion of TAC1 protein]] (PMID 14499429)
- pyrazolanthrone promotes the reaction [GR 73632 promotes the reaction [the compound results in increased secretion of TAC1 protein]] (PMID 18809416)
- SB 203580 inhibits the reaction [GR 73632 promotes the reaction [the compound results in increased secretion of TAC1 protein]] (PMID 18809416)
- TAC1 protein results in decreased activity of the compound (PMID 14985054)
- U 0126 inhibits the reaction [GR 73632 promotes the reaction [the compound results in increased secretion of TAC1 protein]] (PMID 18809416)
- the compound affects the reaction [Vehicle Emissions affects the expression of TACR1 mRNA] (PMID 13680092)
- the compound inhibits the reaction [[1,2-naphthoquinone co-treated with Vehicle Emissions] results in increased expression of TACR1 mRNA] (PMID 19399481)
- the compound promotes the reaction [Vehicle Emissions results in increased expression of TACR1 protein] (PMID 13680092)
- the compound inhibits the reaction [[1,2-naphthoquinone co-treated with Vehicle Emissions] results in increased expression of TACR2 mRNA] (PMID 19399481)
- [Naproxen co-treated with Sumatriptan] inhibits the reaction [the compound results in increased expression of TAL1 protein] (PMID 22150557)
- Naproxen inhibits the reaction [the compound results in increased expression of TAL1 protein] (PMID 22150557)
- Sumatriptan inhibits the reaction [the compound results in increased expression of TAL1 protein] (PMID 22150557)
- [Naproxen co-treated with Sumatriptan] inhibits the reaction [the compound results in increased expression of TEK protein] (PMID 22150557)
- Naproxen inhibits the reaction [the compound results in increased expression of TEK protein] (PMID 22150557)
- Sumatriptan inhibits the reaction [the compound results in increased expression of TEK protein] (PMID 22150557)
- [Naproxen co-treated with Sumatriptan] inhibits the reaction [the compound results in increased expression of TGFB1 protein] (PMID 22150557)
- Naproxen inhibits the reaction [the compound results in increased expression of TGFB1 protein] (PMID 22150557)
- Sumatriptan inhibits the reaction [the compound results in increased expression of TGFB1 protein] (PMID 22150557)
- [Naproxen co-treated with Sumatriptan] inhibits the reaction [the compound results in increased expression of TGFB2 protein] (PMID 22150557)
- Naproxen inhibits the reaction [the compound results in increased expression of TGFB2 protein] (PMID 22150557)
- Sumatriptan inhibits the reaction [the compound results in increased expression of TGFB2 protein] (PMID 22150557)
- [Naproxen co-treated with Sumatriptan] inhibits the reaction [the compound results in increased expression of TGFB3 protein] (PMID 22150557)
- Naproxen inhibits the reaction [the compound results in increased expression of TGFB3 protein] (PMID 22150557)
- Sumatriptan inhibits the reaction [the compound results in increased expression of TGFB3 protein] (PMID 22150557)
- [Naproxen co-treated with Sumatriptan] inhibits the reaction [the compound results in increased expression of TIMP1 protein] (PMID 22150557)
- Naproxen inhibits the reaction [the compound results in increased expression of TIMP1 protein] (PMID 22150557)
- Sumatriptan inhibits the reaction [the compound results in increased expression of TIMP1 protein] (PMID 22150557)
- [Naproxen co-treated with Sumatriptan] inhibits the reaction [the compound results in increased expression of TIMP2 protein] (PMID 22150557)
- Naproxen inhibits the reaction [the compound results in increased expression of TIMP2 protein] (PMID 22150557)
- Sumatriptan inhibits the reaction [the compound results in increased expression of TIMP2 protein] (PMID 22150557)
- [Naproxen co-treated with Sumatriptan] inhibits the reaction [the compound results in increased expression of TIMP3 protein] (PMID 22150557)
- Naproxen inhibits the reaction [the compound results in increased expression of TIMP3 protein] (PMID 22150557)
- Sumatriptan inhibits the reaction [the compound results in increased expression of TIMP3 protein] (PMID 22150557)
- [Naproxen co-treated with Sumatriptan] inhibits the reaction [the compound results in increased expression of TLR4 protein] (PMID 22150557)
- Naproxen inhibits the reaction [the compound results in increased expression of TLR4 protein] (PMID 22150557)
- Sumatriptan inhibits the reaction [the compound results in increased expression of TLR4 protein] (PMID 22150557)
- the compound inhibits the reaction [Dietary Fats results in decreased expression of TNF mRNA] (PMID 20359164)
- the compound inhibits the reaction [Lipopolysaccharides results in increased expression of TNF protein] (PMID 18508045)
- the compound inhibits the reaction [monophosphoryl lipid A results in decreased expression of TNF protein] (PMID 11408036)
- the compound inhibits the reaction [Nitroglycerin results in decreased expression of TNF protein] (PMID 11744139)
- [the compound results in increased susceptibility to Formaldehyde] which results in increased expression of TNF mRNA (PMID 28005965)
- [the compound results in increased susceptibility to Glyoxal] which results in increased expression of TNF mRNA (PMID 29496360)
- capsazepine inhibits the reaction [the compound inhibits the reaction [Lipopolysaccharides results in increased expression of TNF protein]] (PMID 18508045)
- Ketotifen inhibits the reaction [the compound results in increased expression of TNF protein] (PMID 15265675)
- [Lipopolysaccharides co-treated with the compound] results in increased expression of TNF protein (PMID 15579495)
- [Naproxen co-treated with Sumatriptan] inhibits the reaction [the compound results in increased expression of TNF protein] (PMID 22150557)
- Naproxen inhibits the reaction [the compound results in increased expression of TNF protein] (PMID 22150557)
- Ranitidine inhibits the reaction [the compound results in increased expression of TNF protein] (PMID 15265675)
- spantide II inhibits the reaction [the compound results in increased expression of TNF protein] (PMID 15265675)
- Sumatriptan inhibits the reaction [the compound results in increased expression of TNF protein] (PMID 22150557)
- TNF protein results in increased susceptibility to the compound (PMID 18582539)
- [Naproxen co-treated with Sumatriptan] inhibits the reaction [the compound affects the expression of TNFRSF19 protein] (PMID 22150557)
- Naproxen inhibits the reaction [the compound affects the expression of TNFRSF19 protein] (PMID 22150557)
- Sumatriptan inhibits the reaction [the compound affects the expression of TNFRSF19 protein] (PMID 22150557)
- [Naproxen co-treated with Sumatriptan] inhibits the reaction [the compound results in increased expression of TNFSF10 protein] (PMID 22150557)
- Naproxen inhibits the reaction [the compound results in increased expression of TNFSF10 protein] (PMID 22150557)
- Sumatriptan inhibits the reaction [the compound results in increased expression of TNFSF10 protein] (PMID 22150557)
- Calcium affects the reaction [the compound inhibits the reaction [TRPA1 protein affects the susceptibility to mustard oil]] (PMID 17590514)
- 1-Methyl-3-isobutylxanthine promotes the reaction [the compound results in increased activity of TRPV1] (PMID 12886029)
- 2,3-bis(4-hydroxyphenyl)-propionitrile inhibits the reaction [the compound results in increased activity of TRPV1 protein] (PMID 18617618)
- 2,4-bis(4'-fluorophenethylamino)-6-(3'-(N,N-dimethylamino)propylamino)-1,3,5-triazine inhibits the reaction [the compound results in increased activity of TRPV1 protein] (PMID 21950613)
- 3-(4-t-butylphenyl)-N-(2,3-dihydrobenzo(b)(1,4)dioxin-6-yl)acrylamide inhibits the reaction [the compound results in increased activity of TRPV1 protein] (PMID 15615864)
- 3-amino-5-((2-((2-methoxyethyl)amino)-6-(4-(trifluoromethyl)phenyl)pyrimidin-4-yl)oxy)quinoxalin-2(1H)-one inhibits the reaction [the compound results in increased activity of TRPV1 protein] (PMID 17392452)
- 8-((4-chlorophenyl)thio)cyclic-3',5'-AMP promotes the reaction [the compound results in increased activity of TRPV1] (PMID 12886029)
- Acrylamide analog inhibits the reaction [the compound results in increased activity of TRPV1 protein] (PMID 16135784)
- Amitriptyline inhibits the reaction [[the compound results in increased activity of TRPV1 protein] which results in increased uptake of Calcium] (PMID 23264033)
- benzimidazole analog inhibits the reaction [the compound results in increased activity of TRPV1 protein] (PMID 16135784)
- Bupivacaine affects the reaction [the compound results in increased activity of TRPV1 protein] (PMID 15854744)
- Butyrates promotes the reaction [the compound results in increased activity of TRPV1 protein] (PMID 15471852)
- Butyrates promotes the reaction [[the compound results in increased activity of TRPV1 protein] which results in increased uptake of Calcium] (PMID 15471852)
- Cadmium inhibits the reaction [[the compound results in increased activity of TRPV1 protein] which results in increased uptake of Calcium] (PMID 23264033)
- Calcium affects the reaction [the compound inhibits the reaction [TRPV1 protein affects the susceptibility to the compound]] (PMID 17590514)
- Calcium affects the reaction [mustard oil inhibits the reaction [TRPV1 protein affects the susceptibility to the compound]] (PMID 17590514)
- [the compound binds to and affects the activity of TRPV1 protein] which results in increased secretion of Adenosine Triphosphate (PMID 19860742)
- the compound binds to and results in increased activity of TRPV1 protein (PMID 16926503, 18550765)
- the compound inhibits the reaction [[1,2-naphthoquinone co-treated with Vehicle Emissions] results in increased expression of TRPV1 mRNA] (PMID 19399481)
- the compound promotes the reaction [adenosine 5'-O-(3-thiotriphosphate) results in increased activity of TRPV1 protein] (PMID 11140687)
- the compound promotes the reaction [Tetradecanoylphorbol Acetate results in increased activity of TRPV1 protein] (PMID 11140687)
- the compound promotes the reaction [TRPV1 protein binds to TRPV1 protein] (PMID 11358970)
- [the compound results in increased activity of TRPV1 protein] which results in increased transport of Calcium (PMID 16901936)
- [the compound results in increased activity of TRPV1 protein] which results in increased uptake of Calcium (PMID 15471852, 23264033)
- [the compound results in increased activity of TRPV1 protein] which results in increased uptake of Cobalt (PMID 23264033)
- [the compound results in increased activity of TRPV1] which results in increased uptake of Calcium (PMID 12886029)
- capsazepine inhibits the reaction [the compound results in increased activity of TRPV1 protein] (PMID 15363968, 16135784, 17984664)
- capsazepine inhibits the reaction [[the compound results in increased activity of TRPV1 protein] which results in increased uptake of Cobalt] (PMID 23264033)
- chelerythrine inhibits the reaction [the compound results in increased expression of TRPV1 protein] (PMID 18752301)
- Cobalt inhibits the reaction [[the compound results in increased activity of TRPV1 protein] which results in increased uptake of Calcium] (PMID 23264033)
- Colforsin promotes the reaction [the compound results in increased activity of TRPV1] (PMID 12886029)
- Copper inhibits the reaction [[the compound results in increased activity of TRPV1 protein] which results in increased uptake of Calcium] (PMID 23264033)
- Docosahexaenoic Acids promotes the reaction [the compound results in increased activity of TRPV1 protein] (PMID 17038422)
- Eicosapentaenoic Acid inhibits the reaction [the compound results in increased activity of TRPV1 protein] (PMID 17038422)
- Estradiol inhibits the reaction [the compound results in increased activity of TRPV1 protein] (PMID 18617618)
- Fulvestrant inhibits the reaction [the compound results in increased activity of TRPV1 protein] (PMID 18617618)
- gamma-Linolenic Acid inhibits the reaction [the compound results in increased activity of TRPV1 protein] (PMID 17038422)
- geldanamycin affects the reaction [the compound results in increased activity of TRPV1] (PMID 11930156)
- iodoresiniferatoxin inhibits the reaction [the compound results in increased expression of TRPV1 protein] (PMID 18752301)
- JYL 1421 inhibits the reaction [the compound binds to TRPV1 protein] (PMID 12237342)
- JYL 1421 inhibits the reaction [the compound results in increased activity of TRPV1 protein] (PMID 17392452)
- KJM 429 inhibits the reaction [the compound binds to TRPV1 protein] (PMID 12237342)
- Lidocaine promotes the reaction [the compound results in increased activity of TRPV1 protein] (PMID 18172555)
- MCS-18 inhibits the reaction [the compound results in increased activity of TRPV1 protein] (PMID 19537933)
- N-(3-methoxyphenyl)-4-chlorocinnamanilide inhibits the reaction [the compound results in increased activity of TRPV1 protein] (PMID 16135784)
- N-((4-(((3-(6-((2-amino-1,3-benzothiazol-4-yl)oxy)pyrimidin-4-yl)) -6-(trifluoromethyl)pyridin-2-yl)amino)methyl)-2-fluorophenyl)methanesulfonamide inhibits the reaction [the compound results in increased activity of TRPV1 protein] (PMID 17392452)
- N-(4-tert-butylphenyl)-4-(3-chloropyridin-2-yl)tetrahydropyrazine-1(2H)-carboxamide inhibits the reaction [the compound results in increased activity of TRPV1 protein] (PMID 16135784)
- Nickel inhibits the reaction [[the compound results in increased activity of TRPV1 protein] which results in increased uptake of Calcium] (PMID 23264033)
- Octoxynol inhibits the reaction [the compound results in increased activity of TRPV1 protein] (PMID 17038422)
- oxophenylarsine inhibits the reaction [the compound results in increased activity of TRPV1 protein] (PMID 18172555)
- oxophenylarsine inhibits the reaction [Lidocaine promotes the reaction [the compound results in increased activity of TRPV1 protein]] (PMID 18172555)
- Ruthenium Red inhibits the reaction [[the compound results in increased activity of TRPV1 protein] which results in increased uptake of Calcium] (PMID 23264033)
- Ruthenium Red inhibits the reaction [[the compound results in increased activity of TRPV1 protein] which results in increased uptake of Cobalt] (PMID 23264033)
- Serotonin promotes the reaction [[the compound results in increased activity of TRPV1 protein] which results in increased transport of Calcium] (PMID 16901936)
- Tamoxifen inhibits the reaction [2,3-bis(4-hydroxyphenyl)-propionitrile inhibits the reaction [the compound results in increased activity of TRPV1 protein]] (PMID 18617618)
- Tamoxifen inhibits the reaction [Estradiol inhibits the reaction [the compound results in increased activity of TRPV1 protein]] (PMID 18617618)
- tert-butyl-2-(6-((2-(acetylamino)-1,3-benzothiazol-4-yl)oxy)pyrimidin-4-yl)-5-(trifluoromethyl)phenylcarbamate inhibits the reaction [the compound results in increased activity of TRPV1 protein] (PMID 17392452)
- Tetracaine promotes the reaction [the compound results in increased activity of TRPV1 protein] (PMID 15854744)
- Tetradecanoylphorbol Acetate promotes the reaction [the compound results in increased activity of TRPV1 protein] (PMID 11140687)
- TRPV1 protein affects the susceptibility to the compound (PMID 18331834, 18508045)
- the compound promotes the reaction [Dietary Fats results in increased expression of UCP1 mRNA] (PMID 20359164)
- the compound inhibits the reaction [Dietary Fats results in decreased expression of UCP2 mRNA] (PMID 20359164)
- the compound inhibits the reaction [Dietary Fats results in increased expression of UCP3 protein] (PMID 20517883)
- [Naproxen co-treated with Sumatriptan] inhibits the reaction [the compound results in increased expression of VCAM1 protein] (PMID 22150557)
- Naproxen inhibits the reaction [the compound results in increased expression of VCAM1 protein] (PMID 22150557)
- Sumatriptan inhibits the reaction [the compound results in increased expression of VCAM1 protein] (PMID 22150557)
- [Naproxen co-treated with Sumatriptan] inhibits the reaction [the compound results in increased expression of VEGFA protein] (PMID 22150557)
- Naproxen inhibits the reaction [the compound results in increased expression of VEGFA protein] (PMID 22150557)
- Sumatriptan affects the reaction [the compound results in increased expression of VEGFA protein] (PMID 22150557)
- the compound inhibits the reaction [Dietary Fats results in increased expression of VIM protein] (PMID 20359164)

Effects on cell and tissue processes:
- the compound affects adaptive thermogenesis, in Hindlimb (PMID 2341230)
- Nitroprusside affects the reaction [the compound affects adaptive thermogenesis], in Hindlimb (PMID 2341230)
- the compound results in decreased adipose tissue development, in Adipocytes (PMID 20517883)
- the compound results in decreased alditol:NADP+ 1-oxidoreductase activity, in Heart (PMID 28217947)
- the compound results in decreased alditol:NADP+ 1-oxidoreductase activity, in Kidney (PMID 28217947)
- the compound results in decreased alditol:NADP+ 1-oxidoreductase activity, in Liver (PMID 28217947)
- the compound results in decreased alditol:NADP+ 1-oxidoreductase activity, in Brain (PMID 28217947)
- the compound results in increased apoptotic DNA fragmentation, in Ganglia, Spinal, Neurons (PMID 16125681)
- the compound results in decreased apoptotic process, in Testis (PMID 11890254)
- the compound results in increased apoptotic process, in Neuroglia, Cell Line, Tumor (PMID 15681035)
- the compound results in increased apoptotic process, in Ganglia, Spinal, Neurons (PMID 16125681)
- the compound results in increased apoptotic process, in Testis (PMID 19635294)
- ebselen inhibits the reaction [the compound results in increased apoptotic process], in Neuroglia, Cell Line, Tumor (PMID 15681035)
- Peroxynitrous Acid affects the reaction [the compound results in increased apoptotic process], in Neuroglia, Cell Line, Tumor (PMID 15681035)
- [alpha-amyrin co-treated with beta-amyrin] inhibits the reaction [the compound results in increased behavioral response to chemical pain], in Face, Vibrissae (PMID 18164607)
- the compound results in increased behavioral response to chemical pain, in Foot (PMID 27899695)
- the compound results in increased behavioral response to chemical pain, in Face, Vibrissae (PMID 18164607)
- Morphine inhibits the reaction [the compound results in increased behavioral response to chemical pain], in Face, Vibrissae (PMID 18164607)
- zeta-inhibitory peptide inhibits the reaction [the compound results in increased behavioral response to chemical pain], in Foot (PMID 27899695)
- 4-(4-chlorophenyl)-3-methylbut-3-en-2-oxime inhibits the reaction [the compound results in increased blood circulation], in Meningeal Arteries (PMID 25724913)
- Acrolein promotes the reaction [the compound results in increased blood circulation], in Meningeal Arteries (PMID 25724913)
- the compound results in increased blood circulation, in Meningeal Arteries (PMID 25077949, 25724913)
- resiniferatoxin inhibits the reaction [the compound results in increased blood circulation], in Meningeal Arteries (PMID 25077949)
- the compound affects cell population proliferation, in Epithelial Cells (PMID 11989832)
- the compound inhibits the reaction [Ibotenic Acid results in increased cell population proliferation], in Brain, Mast Cells (PMID 36925032)
- the compound affects cellular calcium ion homeostasis, in Ganglia, Spinal, Cells, Cultured (PMID 23264033)
- [the compound affects cellular calcium ion homeostasis] which results in increased abundance of Calcium, in Ganglia, Spinal, Cells, Cultured (PMID 23264033)
- Cobalt inhibits the reaction [[the compound affects cellular calcium ion homeostasis] which results in increased abundance of Calcium], in Ganglia, Spinal, Cells, Cultured (PMID 23264033)
- Cobalt inhibits the reaction [[[the compound affects cellular calcium ion homeostasis] which results in increased abundance of Calcium] which results in increased abundance of Cobalt], in Ganglia, Spinal, Cells, Cultured (PMID 23264033)
- the compound results in increased cellular response to glyoxal, in Skin (PMID 29496360)
- [the compound results in increased cellular response to glyoxal] which results in increased susceptibility to Glyoxal, in Skin (PMID 29496360)
- 3-(4-t-butylphenyl)-N-(2,3-dihydrobenzo(b)(1,4)dioxin-6-yl)acrylamide inhibits the reaction [the compound results in increased channel activity], in Ganglia, Neurons (PMID 20133428)
- the compound results in increased channel activity, in Ganglia, Neurons (PMID 20133428)
- the compound affects excitatory postsynaptic potential, in Brain Stem (PMID 12502988)
- the compound results in increased excitatory postsynaptic potential, in Spinal Cord, Substantia Gelatinosa (PMID 9832191)
- the compound results in increased excitatory postsynaptic potential, in Preoptic Area, Neurons (PMID 15862512)
- capsazepine inhibits the reaction [the compound results in increased excitatory postsynaptic potential], in Spinal Cord, Substantia Gelatinosa (PMID 9832191)
- Calcium affects the reaction [the compound results in increased inhibitory postsynaptic potential], in Preoptic Area, Neurons (PMID 15862512)
- the compound results in increased inhibitory postsynaptic potential, in Preoptic Area, Neurons (PMID 15862512)
- the compound inhibits the reaction [Ibotenic Acid results in increased mast cell degranulation], in Brain, Mast Cells (PMID 36925032)
- the compound inhibits the reaction [[Adenosine Diphosphate co-treated with Ferrous Compounds] results in increased membrane lipid catabolic process], in Mitochondria, Liver (PMID 12383946)
- the compound inhibits the reaction [Ethanol results in increased membrane lipid catabolic process], in Gastric Mucosa (PMID 11125845)
- the compound results in increased negative regulation of response to ethanol, in Stomach (PMID 24337826)
- Ruthenium Red inhibits the reaction [the compound results in increased negative regulation of response to ethanol], in Stomach (PMID 24337826)
- the compound results in increased positive regulation of calcium ion import across plasma membrane, in Testis (PMID 29476780)
- the compound inhibits the reaction [1,2-Dimethylhydrazine results in increased positive regulation of cell population proliferation], in Colon, Intestinal Mucosa (PMID 29155087)
- the compound results in increased positive regulation of cytosolic calcium ion concentration, in Ganglia, Spinal, Nociceptors, Cells, Cultured (PMID 25014009)
- the compound results in increased positive regulation of cytosolic calcium ion concentration, in Ganglia, Spinal, Sensory Receptor Cells, Cells, Cultured (PMID 29054683)
- the compound results in increased positive regulation of immunoglobulin production, in Blood (PMID 29496360)
- the compound results in increased positive regulation of monoatomic ion transmembrane transport, in Ganglia, Spinal, Neurons, Cells, Cultured (PMID 11600638)
- the compound results in increased positive regulation of release of sequestered calcium ion into cytosol, in Ganglia, Spinal, Neurons, Cells, Cultured (PMID 30636360)
- AGT protein affects the reaction [the compound results in decreased positive regulation of urine volume], in Kidney (PMID 11408379)
- the compound results in decreased positive regulation of urine volume, in Kidney (PMID 10744346, 11408379)
- Losartan inhibits the reaction [the compound results in decreased positive regulation of urine volume], in Kidney (PMID 11408379)
- the compound results in increased positive regulation of vascular permeability, in Lung (PMID 33068619)
- AGT protein affects the reaction [the compound results in increased regulation of blood pressure], in Cardiovascular System (PMID 11408379)
- the compound affects regulation of blood pressure, in Cardiovascular System (PMID 18037908, 7121612)
- the compound inhibits the reaction [AGT protein results in increased regulation of blood pressure], in Cardiovascular System (PMID 6166489)
- the compound inhibits the reaction [AVP affects regulation of blood pressure], in Cardiovascular System (PMID 2690648)
- the compound inhibits the reaction [AVP protein affects regulation of blood pressure], in Cardiovascular System (PMID 6704593)
- the compound inhibits the reaction [Norepinephrine results in increased regulation of blood pressure], in Cardiovascular System (PMID 6166489)
- the compound results in decreased regulation of blood pressure, in Cardiovascular System (PMID 6166489)
- the compound results in increased regulation of blood pressure, in Cardiovascular System (PMID 10744346, 11408379, 9087664)
- the compound results in increased regulation of heart rate, in Cardiovascular System (PMID 11330680, 9087664)
- the compound affects regulation of membrane potential, in Urinary Bladder, Neurons, Afferent, Cells, Cultured (PMID 11431511)
- AGT protein affects the reaction [the compound results in decreased renal sodium excretion], in Kidney (PMID 11408379)
- the compound results in decreased renal sodium excretion, in Kidney (PMID 10744346, 11408379)
- Losartan inhibits the reaction [the compound results in decreased renal sodium excretion], in Kidney (PMID 11408379)
- the compound results in increased response to formaldehyde, in Skin (PMID 28005965)
- the compound results in increased response to oxidative stress, in Neuroglia, Cell Line, Tumor (PMID 15681035)
- the compound affects response to xenobiotic stimulus, in Blood (PMID 24013073)
- [the compound results in decreased susceptibility to safranal] which results in decreased urinary bladder smooth muscle contraction, in Urinary Bladder (PMID 30636360)
- 1,3-dimethoxy-5-methyl-2-(3-methyl-6-(1-methylethenyl)-2-cyclohexen-1-yl)benzene promotes the reaction [the compound inhibits the reaction [3-(5-dimethylcarbamoylpent-1-enyl)-N-(2-hydroxy-1-methylethyl)benzamide inhibits the reaction [Methoxamine results in increased vasoconstriction]]], in Mesenteric Arteries (PMID 17891160)
- the compound inhibits the reaction [3-(5-dimethylcarbamoylpent-1-enyl)-N-(2-hydroxy-1-methylethyl)benzamide inhibits the reaction [Methoxamine results in increased vasoconstriction]], in Mesenteric Arteries (PMID 17891160)
- the compound promotes the reaction [1,3-dimethoxy-5-methyl-2-(3-methyl-6-(1-methylethenyl)-2-cyclohexen-1-yl)benzene inhibits the reaction [3-(5-dimethylcarbamoylpent-1-enyl)-N-(2-hydroxy-1-methylethyl)benzamide inhibits the reaction [Methoxamine results in increased vasoconstriction]]], in Mesenteric Arteries (PMID 17891160)
- the compound promotes the reaction [Norepinephrine results in increased vasoconstriction], in Mesenteric Arteries (PMID 7914159)
- the compound results in increased vasoconstriction, in Intra-Abdominal Fat, Blood Vessels (PMID 17939045)
- the compound results in increased vasoconstriction, in Hindlimb (PMID 7603300)
- the compound results in increased vasoconstriction, in Arterioles (PMID 16196077)
- capsazepine inhibits the reaction [the compound results in increased vasoconstriction], in Arterioles (PMID 16196077)
- Enalapril inhibits the reaction [the compound results in increased vasoconstriction], in Intra-Abdominal Fat, Blood Vessels (PMID 17939045)
- the compound inhibits the reaction [Nicotine results in increased vasodilation], in Mesenteric Arteries (PMID 10882393)
- the compound results in increased vasodilation, in Meningeal Arteries (PMID 12949222)
- capsazepine inhibits the reaction [the compound results in increased vasodilation], in Meningeal Arteries (PMID 12949222)

Compound: Capsaicin (MeSH D002211)
